Pathway: glycolysis
Organism: Pyrococcus woesei

Class: Carbohydrate degradation

Sub-pathway: D-glyceraldehyde 3-phosphate from glycerone phosphate
Step 1 of 1: Triosephosphate isomerase, gene tpiA, UniProt P62003, EC 5.3.1.1
  D-glyceraldehyde 3-phosphate = dihydroxyacetone phosphate [RHEA:18585]
  Location: Cytoplasm
  Function: Involved in the gluconeogenesis. Catalyzes stereospecifically the conversion of dihydroxyacetone phosphate (DHAP) to D-glyceraldehyde-3-phosphate (G3P).
  Evidence for the pathway: by sequence model

Sub-pathway: pyruvate from D-glyceraldehyde 3-phosphate
Step 1 of 5: Glyceraldehyde-3-phosphate dehydrogenase, gene gap, UniProt P61880, EC 1.2.1.59
  D-glyceraldehyde 3-phosphate + phosphate + NADP(+) = (2R)-3-phospho-glyceroyl phosphate + NADPH + H(+) [RHEA:10296] PMID:2165475
  D-glyceraldehyde 3-phosphate + phosphate + NAD(+) = (2R)-3-phospho-glyceroyl phosphate + NADH + H(+) [RHEA:10300] PMID:2165475
  Regulation: Insensitive to pentalenolactone, an inhibitor of bacterial and eukaryotic GAPDH. Activity in vitro is significantly stabilized by potassium citrate.
  Location: Cytoplasm. Encapsulin nanocompartment
Step 2 of 5: Phosphoglycerate kinase, gene pgk, UniProt P61884, EC 2.7.2.3
  (2R)-3-phosphoglycerate + ATP = (2R)-3-phospho-glyceroyl phosphate + ADP [RHEA:14801]
  Location: Cytoplasm
